5'-triphosphoadenylyl-(2'->5')-adenosine (cpd38021) in ModelSEED biochemistry

formula C20H23N10O19P4, charge -5; SMILES Nc1ncnc2c1ncn2[C@@H]1O[C@H](COP(=O)([O-])O[C@@H]2[C@H](O)[C@@H](COP(=O)([O-])OP(=O)([O-])OP(=O)([O-])[O-])O[C@H]2n2cnc3c(N)ncnc32)[C@@H](O)[C@H]1O; InChIKey YHHSPPDBQDMAPZ-XPWFQUROSA-I

Synonyms: pppA2'p5'A(5-)

ChEBI 140294

Formed in:
- H2O + adenosine triphosphate adenosine monophosphate adenosine monophosphate <=> AMP + H+ + 5'-triphosphoadenylyl-(2'->5')-adenosine (rxn54076)
Consumed in:
- H2O + 5'-triphosphoadenylyl-(2'->5')-adenosine <=> ATP + AMP + H+ (rxn54077)